MNXR107663: indole-3-acetaldehyde:oxygen oxidoreductase

Reaction: H(+) + (indol-3-yl)acetate + H2O2 = indole-3-acetaldehyde + O2 + H2O
Mass and charge balanced.
Compounds:
- H(+) (MNXM1; mnx:PROTON), H, charge 1, SMILES [H+]
- (indol-3-yl)acetate (MNXM383; chebi:30854), C10H8NO2, charge -1, SMILES O=C([O-])CC1=CNC2=C1C=CC=C2
- H2O2 (MNXM732620; chebi:16240), H2O2, charge 0, SMILES [H]OO[H]
- indole-3-acetaldehyde (MNXM518; chebi:18086), C10H9NO, charge 0, SMILES O=CCC1=CNC2=C1C=CC=C2
- O2 (MNXM735438; chebi:15379), O2, charge 0, SMILES O=O
- H2O (WATER; mnx:WATER), H2O, charge 0, SMILES [H]O[H]
EC numbers: 1.2.3.7 (indole-3-acetaldehyde oxidase)

The same reaction in each source database:
- KEGG R02681 (indole-3-acetaldehyde:oxygen oxidoreductase): Indole-3-acetaldehyde + Oxygen + H2O <=> Indole-3-acetate + Hydrogen peroxide
- MetaCyc INDOLE-3-ACETALDEHYDE-OXIDASE-RXN: (indol-3-yl)acetaldehyde + dioxygen + H2O => H+ + (indol-3-yl)acetate + hydrogen peroxide
- Rhea 16277: indole-3-acetaldehyde + O2 + H2O = (indol-3-yl)acetate + H2O2 + H(+)
- SABIO-RK 2576: H2O + O2 + Indole-3-acetaldehyde = H2O2 + Indole-3-acetate
- ModelSEED rxn11964 (indole-3-acetaldehyde:oxygen oxidoreductase; (indol-3-yl)acetaldehyde:oxygen oxidoreductase; AO1; IAAld oxidase; R02681; indole-3-acetaldehyde oxidase; indoleacetaldehyde oxidase): H2O + O2 + Indoleacetaldehyde = H2O2 + H+ + Indoleacetate
